Sinapyl alcohol
KEGG compound C02325
Also called: Sinapoyl alcohol

Properties:
  Formula: C11H14O4
  Exact mass: 210.0892
  Mol weight: 210.23

Reactions:
  Syringin + H2O <=> Sinapyl alcohol + D-Glucose (R03604, EC 3.2.1.126)
  UDP-glucose + Sinapyl alcohol <=> UDP + Syringin (R03605, EC 2.4.1.111)
  Sinapyl alcohol + NADP+ <=> Sinapoyl aldehyde + NADPH + H+ (R03918, EC 1.1.1.195)
  Sinapyl alcohol <=> Syringyl lignin (R03919, EC 1.11.1.21, 1.11.1.7)
  5-Hydroxyconiferyl alcohol + S-Adenosyl-L-methionine <=> Sinapyl alcohol + S-Adenosyl-L-homocysteine (R06577, EC 2.1.1.68)

Pathways:
  Phenylpropanoid biosynthesis (map00940)
  Biosynthesis of phenylpropanoids (map01061)
  Metabolic pathways (map01100)
  Biosynthesis of secondary metabolites (map01110)

Modules:
  Monolignol biosynthesis, phenylalanine/tyrosine => monolignol (M00039)

Classification:
  Phytochemical compounds > Phenylpropanoids > Monolignols > Sinapate derivatives
  Secondary metabolites in pathway maps [br08011.html] > Biosynthetic pathways and modules of secondary metabolites

Cross-references:
  CAS: 537-33-7
  PubChem: 5377
  ChEBI: 28813 64557
  KNApSAcK: C00002778 C00034298
  PDB-CCD: 55B[PDBj]
  J-GLOBAL: J304.419J
